Rienksma2014 - Genome-scale constraint-based metabolic model of M.tuberculosis (BioModels MODEL1411110000): Spermidine biosynthesis
Organism: Mycobacterium tuberculosis
3 reactions and 2 genes.

- L-Ornithine → CO2 + Putrescine in the cytoplasm. R00670 (EC 4.1.1.17), encoded by Rv2531c.
- Putrescine + S-Adenosylmethioninamine → H+ + 5-Mehylthioadenosine + Spermidine in the cytoplasm. R01920 (EC 2.5.1.16), encoded by Rv2601.
- H+ + S-Adenosyl-L-methionine ⇌ CO2 + S-Adenosylmethioninamine in the cytoplasm. R00178, no gene assigned.

Genes: Rv2531c, Rv2601